chorismate biosynthesis I (ARO-PWY)

Organism: Pseudomonas aeruginosa PAO1
Source: PAMDB

Proteins:
Chorismate synthase (aroC, PA1681); Shikimate dehydrogenase (aroE, PA0025); Shikimate kinase 1 (aroK, PA5039); 3-dehydroquinate synthase (aroB, PA5038); 3-dehydroquinate dehydratase dehydroquinase (aroQ2, PA0245); 3-dehydroquinate dehydratase (aroQ1, PA4846); phospho-2-dehydro-3-deoxyheptonate aldolase 3-deoxy-d-arabinoheptulosonate-7-phosphate synthase (PA2943); Phospho-2-dehydro-3-deoxyheptonate aldolase, Tyr-sensitive (aroF, PA1750)

Metabolites:
Hydrogen ion; ATP; ADP; Water; NADPH; NADP+; phosphate; phosphoenolpyruvate; shikimate; 3-dehydroquinate; D-erythrose 4-phosphate; 3-dehydroshikimate; chorismate; Shikimate 3-phosphate; 3-deoxy-D-arabino-heptulosonate-7-phosphate; 5-enolpyruvyl-shikimate 3-phosphate